COX7A2L
Type: protein
Organism: Homo sapiens
Identifier: O14548
Protein name: Cytochrome c oxidase subunit 7A2-like, mitochondrial

Curated causal relations that act on it:
MAP3K5 (Mitogen-activated protein kinase kinase kinase 5) up-regulates the activity of COX7A2L by phosphorylation.
  Evidence (PMID 28039481; Homo sapiens): Phosphorylation of EB1 by ASK1 promotes the binding of EB1 to CLIP-170 and p150 glued.